Ligand: CGP 23996
Type: peptide

Targets:
SST1 receptor [SSTR1] (agonist, full agonist; pKi 8.3-8.4; human; PMID 8769372, 9650799, 10598788)
SST2 receptor [SSTR2] (agonist, full agonist; pKi 8.6-9.1; human; PMID 8769372, 9650799, 10598788, 9652348)
SST3 receptor [SSTR3] (agonist, full agonist; pKi 8.8-9.3; human; PMID 9650799, 10598788)
SST4 receptor [SSTR4] (agonist, full agonist; pKi 8.6-8.8; human; PMID 9650799, 10598788)
SST5 receptor [SSTR5] (agonist, full agonist; pKi 6.6-8.7; human; PMID 9650799, 10598788, 9652348)
SST5 receptor [Sstr5] (agonist, full agonist; pKi 8.0-8.9; mouse; PMID 10818261)